probable hydrolase (PA2067)

Organism: Pseudomonas aeruginosa PAO1
Location: Cytoplasmic
General function: metabolic process
Specific function: hydrolase activity